ATF3 (activating transcription factor 3)
Signalling relations curated in SPIKE. Organism: Homo sapiens.

Upstream: JNK activates (+) ATF3 [Xie 2005, PMID 15961508]
Upstream: ERK activates (+) ATF3 [Xie 2005, PMID 15961508]
Upstream: FOXL2 activates (+) ATF3 by transcription regulation [Batista 2007, PMID 17360647] [Benayoun 2009, PMID 19010791]
Upstream: TP53 activates (+) ATF3 by transcription regulation. Automated transfer [Riley 2008, PMID 18431400]
Upstream: ATF2 activates (+) ATF3 by transcription regulation [Kool J. 2003, PMID 12833146]
Downstream: ATF3 inhibits (-) the regulation of TP53 by MDM2 by physical interaction, acting on TP53 [Yan 2005, PMID 15933712]
Downstream: ATF3 activates (+) CGA [Xie 2005, PMID 15961508]
Interacts with: DDIT3 (IP) [PMID 16189514]; BATF3 [PMID 12805554]; CEBPG (IP) [PMID 16189514]; JUNB (IP) [PMID 16189514]; JUN [PMID 10327051]; SMAD3 (IP) [PMID 12718878, 16189514]; NUF2 (IP) [PMID 16169070]; RIF1 (Y2H) [PMID 17145710]; TP53 (IP) [PMID 16169070, 16713569]; FGFR3 (IP) [PMID 16169070]; LRIF1 (Y2H) [PMID 16169070]; RELA (Y2H) [PMID 17145710]; IGSF21 (Y2H) [PMID 16169070, 17145710]; ATF4 (IP) [PMID 16189514]